Organism: Deinococcus radiodurans (strain ATCC 13939 / DSM 20539 / JCM 16871 / CCUG 27074 / LMG 4051 / NBRC 15346 / NCIMB 9279 / VKM B-1422 / R1)

Sub-pathway: S-adenosyl-L-methionine from L-methionine
Step 1 of 1: S-adenosylmethionine synthase, gene metK (DR_0640), UniProt Q9RWM6, EC 2.5.1.6
  L-methionine + ATP + H2O = S-adenosyl-L-methionine + phosphate + diphosphate [RHEA:21080]
  Cofactors: Mg(2+), K(+)
  Location: Cytoplasm
  Evidence for the pathway: by sequence model

Pathway: S-adenosyl-L-methionine biosynthesis (amino-acid biosynthesis) in Deinococcus radiodurans (strain ATCC 13939 / DSM 20539 / JCM 16871 / CCUG 27074 / LMG 4051 / NBRC 15346 / NCIMB 9279 / VKM B-1422 / R1).
